Hypotheses on the mechanistical/functional involvement of each microRNA and its potential mRNA targets on OPC differentiation
MicroRNAs dysregulated in multiple sclerosis affect the differentiation of CG-4 cells, an oligodendrocyte progenitor cell line. Océane Perdaens, et al. Front Cell Neurosci. 2024;18(NA). PMC10937391, F9

Hypotheses on the mechanistical/functional involvement of each microRNA and its potential mRNA targets on OPC differentiation. We have evidenced that miR-33-3p, miR-34c-5p, miR-124-5p, and miR-145-5p impede OPC differentiation, while miR-214-3p promotes it in CG-4 cells, an OPC cell line. Herein, we hypothesize that miR-33-3p (yellow) targets: (1) Eif4e, a translation initiation factor, part of the Eif4f complex, that once phosphorylated recognizes the mRNA 5′-terminal 7-methylguanosine (m7G) cap on OPC differentiation and myelin genes downstream PI3K/mTOR and ERK/MAPK signaling; (2) Rab10, a small GTPase involved in intracellular vesicle trafficking allowing plasma membrane elongation important for myelin ensheathment; (3) Bnip3l regulating mitochondrial function by mitophagy; and (4) more hypothetically Ntrk2 upstream of the Ras/ERK/MAPK cascade. miR-34c-5p possibly targets Vamp2 (pink), involved in intracellular vesicle targeting to the plasma membrane, leading to its expansion, and potentially Rras2 (purple), a small GTPase involved in OPC differentiation by inducing ERK/MAPK and PI3K/Akt/mTOR signaling pathways. Rras2 is also a predicted target of miR-124-5p. miR-124-5p is further predicted to target Hnrnpf (blue) that, upon phosphorylation by Fyn tyrosine kinase within Mbp transport granules, releases Mbp mRNA, allowing its translation within the cellular processes and its local interaction with the cytoplasmic membrane leaflets inducing myelin compaction. miR-145-5p (green) has already been proven to target Myrf, a key transcription factor of myelin genes, and possibly targets Elmo1 as well, an activator of Rac1, a small GTPase (which is itself induced by Fyn tyrosine kinase by integrin engagement) inducing morphological OPC differentiation by acting on actin organization, or possibly via p21 activated kinase 1 (Pak1). Finally, miR-214-3p (brown), the only microRNA of our study inducing OPC differentiation, hypothetically targets (1) Akap13, a scaffolder of protein kinase A (Pka) that inhibits mTORC1 and an inducer of RhoA (which is itself inhibited by Fyn but induced by Lingo1) that was found to inhibit OPC differentiation by favoring stress fiber formation and actin depolymerization, or potentially by inducing Pten, an inhibitor of PI3K/Akt/mTOR signaling; (2) Cpeb1, acting as a translational repressor until it is phosphorylated or degraded, with its consensus binding sequence on several OPC/OL-related genes; (3) Errfi1, an Erbb receptor feedback inhibitor, and (4) Ptprj, a protein tyrosine phosphatase, both inhibiting Erbb signaling that can be involved in OPC differentiation. Ptprj can dephosphorylate ERK/MAPK, PI3K, and Fyn tyrosine kinase as well. Notably, the Erbb receptor tyrosine kinase family, existing of 4 isoforms, is important in OPC/OL physiology. Upon dimerization of two receptors within the Erbb family, which will determine the downstream signaling of the receptor tyrosine kinase, the signal will mainly be transduced intracellularly to the PI3K/Akt/mTOR signaling pathway, inducing OPC differentiation and myelination, or to the ERK/MAPK cascade, enhancing myelin thickness, although both have also been described as playing a role in OPC proliferation upon Pdgf induction through cyclin D1 (Ccnd1). OPC,oligodendrocyte progenitor cells, OL, oligodendrocytes. All references supporting these hypotheses are cited within the article, except Rac1/Pak1 and Lingo1/Erbb2 interactions (Parrini et al., 2002; Mi et al., 2013; Brown et al., 2021). Created in BioRender.com

Possible Homo sapiens genes, matched automatically to the figure's text: FYN, RRAS2, JUN, RHOA, ELMO1, RAC1, PTEN, MBP, PAK1, TAC1, RHEB, AKAP13, CCND1, PLP1, RAB10, MYRF, BNIP3, CPEB1, CPE
